SUOX (Homo sapiens): relations recorded in HumanCyc
The pairs below are inferred automatically from reactions and complexes. Any citations are for those, not for the pair itself.

SUOX catalyses a step that follows the step catalysed by ETHE1 [PMID 956383, 16475804, 17459792, 19136963, 23144459].
SUOX catalyses a step that precedes the step catalysed by CAT [PMID 956383, 10666617, 12872997]; EPX [PMID 956383]; GPX1 [PMID 956383, 5549561, 8204670, 10833429, 10919671, 12398934 and 5 more]; GPX2 [PMID 956383, 8428933]; GPX3 [PMID 956383, 3619451, 3668526]; GPX5 [PMID 956383]; GPX6 [PMID 956383]; GPX7 [PMID 956383, 22157330]; GPX8 [PMID 956383]; LPO [PMID 956383]; PAPSS1 [PMID 956383, 9668121, 11931637, 12716056, 14729666]; PAPSS2 [PMID 956383, 9668121, 11931637, 12716056, 14729666]; PRDX1 [PMID 956383]; PRDX2 [PMID 956383]; PXDN [PMID 956383]; PXDNL [PMID 956383]; TPO [PMID 956383].